Pathway: LPS lipid A biosynthesis
Organism: Deinococcus radiodurans (strain ATCC 13939 / DSM 20539 / JCM 16871 / CCUG 27074 / LMG 4051 / NBRC 15346 / NCIMB 9279 / VKM B-1422 / R1)

Class: Bacterial outer membrane biogenesis

Member: Bifunctional protein GlmU, gene glmU (DR_0808), UniProt Q9RW61, EC 2.7.7.23, 2.3.1.157
  alpha-D-glucosamine 1-phosphate + acetyl-CoA = N-acetyl-alpha-D-glucosamine 1-phosphate + CoA + H(+) [RHEA:13725]
  N-acetyl-alpha-D-glucosamine 1-phosphate + UTP + H(+) = UDP-N-acetyl-alpha-D-glucosamine + diphosphate [RHEA:13509]
  Cofactors: Mg(2+)
  Location: Cytoplasm
  Function: Catalyzes the last two sequential reactions in the de novo biosynthetic pathway for UDP-N-acetylglucosamine (UDP-GlcNAc). The C-terminal domain catalyzes the transfer of acetyl group from acetyl coenzyme A to glucosamine-1-phosphate (GlcN-1-P) to produce N-acetylglucosamine-1-phosphate (GlcNAc-1-P), which is converted into UDP-GlcNAc by the transfer of uridine 5-monophosphate (from uridine 5-triphosphate), a reaction catalyzed by the N-terminal domain.
  Evidence for the pathway: by sequence model
